1,4-dichlorobenzene degradation

Source: MetaCyc pathway diagram

Processes:
1. H+ + NADH + O2 + 1,4-dichlorobenzene <=> (1R,2S)-3,6-dichlorocyclohexa-3,5-diene-1,2-diol + NAD+
   catalysed by: chlorobenzene dioxygenase (chlorobenzene dioxygenase terminal oxidass ferredoxin subunit, chlorobenzene dioxygenase terminal oxidase ferredoxin reductase subunit, chlorobenzene dioxygenase terminal oxidase small subunit, chlorobenzene dioxygenase terminal oxidase large subunit); chlorobenzene dioxygenase
2. NAD+ + (1R,2S)-3,6-dichlorocyclohexa-3,5-diene-1,2-diol <=> H+ + NADH + 3,6-dichlorocatechol
   catalysed by: TecB; chlorobenzene cis-dihydrodiol dehydrogenase (inhibited by Hg2+, 8-hydroxyquinoline, potassium cyanide)
3. 3,6-dichlorocatechol + O2 <=> 2,5-dichloro-cis,cis-muconate + 2 H+
   catalysed by: TcbC; chlorocatechol 1,2-dioxygenase
4. 2,5-dichloro-cis,cis-muconate + H+ => 2-chloro-2-(4-chloro-5-oxo-2H-furan-2-yl)acetate
   catalysed by: chloromuconate cycloisomerase; TcbD
5. 2-chloro-2-(4-chloro-5-oxo-2H-furan-2-yl)acetate => 2-chloro-trans-dienelactone + H+ + chloride
6. H2O + 2-chloro-trans-dienelactone <=> H+ + 2-chloromaleylacetate
   catalysed by: TcbE; dienelactone hydrolase
7. 2-chloromaleylacetate + NAD(P)H + H+ => 5-chloro-3-oxoadipate + NAD(P)+
   catalysed by: maleylacetate reductase 1; TcbF; ClcE; LinF; PcpE; TcpD; MacA
8. 5-chloro-3-oxoadipate => 2-maleylacetate + chloride + H+
9. 2-maleylacetate + H+ + NAD(P)H => 3-oxoadipate + NAD(P)+
   catalysed by: maleylacetate reductase; ClcE; TcpD; PnpE; TcbF; LinF; MacA; PcpE; maleylacetate reductase 1; TftE

Identifier: 14DICHLORBENZDEG-PWY
